Decrease, facial prominence outgrowth
Key event 2041, AOP-Wiki

Level of organisation: Tissue
Component: process palatal shelves fail to meet at midline (MP:0009888), object primary palate (UBERON:0005620), action increased
Component: process palatal shelves fail to meet at midline (MP:0009888), object secondary palate (UBERON:0001716), action increased
Upstream events: Decrease, Cell proliferation; Apoptosis
Downstream events: Increase, Orofacial clefting
Taxa (evidence): Vertebrates (high)
Life stages: Embryo (high)
Sex: Unspecific

Part of:
- Antagonism of Smoothened receptor leading to orofacial clefting (AOP 460, as key event)
- Decrease, GLI1/2 target gene expression leads to orofacial clefting (AOP 491, as key event)
- Decrease, cholesterol synthesis leads to orofacial clefting (AOP 502, as key event)

How it works:
For humans and other mammals, the palate serves as a barrier between the mouth and nasal cavity allowing for simultaneous breathing and eating. The palate consists of an anterior bony hard palate and a posterior muscular soft palate that closes the nasal airways for swallowing and directs airflow to help in generation of speech (Li, Lan et al. 2017). The palate is divided into primary and secondary portions. The primary palate contains the philtrum and the upper incisor region anterior to the incisive foramen while the secondary palate encompasses the remainder of the hard and soft palate (Bush and Jiang 2012). The secondary palate arises during embryonic development as bilateral outgrowths from the maxillary processes. In mammals, these shelves grow first vertically down the tongue before elevating to a position above the dorsum of the tongue where the two shelves meet and fuse to form an intact palate (Ferguson 1988).

How it is measured or detected:
- Palatal shelf outgrowth can be quantified using imaging techniques such as 3D CT scans during development. Insufficient palatal outgrowth will result in cleft palate. The distance between palatal shelves corelating with outgrowth can be measured and quantified for these individuals.
- Embryos can be dissected and the facial prominences measured (Rice, Connor et al. 2006).

Taxonomic applicability:
- Sex- There are no known differences in palatal outgrowth in terms of sex.
- Life stages- The palate develops early in embryonic development. This begins between the 6th and 12th week of pregnancy in humans and between day 10.0 and 15 in mice (Okuhara and Iseki 2012).
- Taxonomic- Palatal outgrowth is required for proper palate formation in all vertebrates.

References:
Bush, J. O. and R. Jiang (2012). "Palatogenesis: morphogenetic and molecular mechanisms of secondary palate development." Development 139(2): 231-243.
Ferguson, M. W. (1988). "Palate development." Development 103 Suppl: 41-60.
Li, C., Y. Lan and R. Jiang (2017). "Molecular and Cellular Mechanisms of Palate Development." J Dent Res 96(11): 1184-1191.
Okuhara, S. and S. Iseki (2012). "Epithelial integrity in palatal shelf elevation." Japanese Dental Science Review 48(1): 18-22.
Rice, R., E. Connor and D. P. C. Rice (2006). "Expression patterns of Hedgehog signalling pathway members during mouse palate development." Gene Expression Patterns 6(2): 206-212.